Enzyme: beta-carotene 4-ketolase
EC 1.14.99.63
Class: Oxidoreductases > Acting on paired donors, with incorporation or reduction of molecular oxygen > Miscellaneous
Systematic name: beta-carotene,donor:oxygen oxidoreductase (echinenone-forming)
Also called: BKT (ambiguous); beta-C-4 oxygenase; beta-carotene ketolase; crtS (gene name); crtW (gene name)

Reaction:
* (1) beta-carotene + 2 reduced acceptor + 2 O2 = echinenone + 2 acceptor + 3 H2O
* (2) echinenone + 2 reduced acceptor + 2 O2 = canthaxanthin + 2 acceptor + 3 H2O

Reactions in KEGG:
* beta-Cryptoxanthin + 2 Reduced acceptor + 2 Oxygen <=> 3'-Hydroxyechinenone + 2 Acceptor + 3 H2O (R07564)
* 3-Hydroxyechinenone + 2 Reduced acceptor + 2 Oxygen <=> Phoenicoxanthin + 2 Acceptor + 3 H2O (R07567)
* beta-Carotene + 2 Reduced acceptor + 2 Oxygen <=> Echinenone + 2 Acceptor + 3 H2O (R05345)
* Echinenone + 2 Reduced acceptor + 2 Oxygen <=> Canthaxanthin + 2 Acceptor + 3 H2O (R07563)

Substrates:
* beta-carotene; reduced acceptor; O2; echinenone

Products:
* echinenone; acceptor; H2O; canthaxanthin

Pathways:
* Carotenoid biosynthesis (map00906)
* Metabolic pathways (map01100)
* Biosynthesis of secondary metabolites (map01110)

Comment:
* The enzyme, studied from algae, plants, fungi, and bacteria, adds an oxo group at position 4 of a carotenoid beta ring. It is involved in the biosynthesis of carotenoids such as astaxanthin and flexixanthin. The enzyme does not act on beta rings that are hydroxylated at position 3, such as in zeaxanthin (cf. EC 1.14.99.64, zeaxanthin 4-ketolase). The enzyme from the yeast Xanthophyllomyces dendrorhous is bifuntional and also catalyses the activity of EC 1.14.15.24, beta-carotene 3-hydroxylase.

Orthologs:
* beta-carotene 4-ketolase/3-hydroxylase (CRTS, ASY, K23037)
* beta-carotene/zeaxanthin 4-ketolase (crtW, BKT, K09836)

History:
* EC 1.14.99.63 created 2018

References:
* Lotan T and Hirschberg J. Cloning and expression in Escherichia coli of the gene encoding beta-C-4-oxygenase, that converts beta-carotene to the ketocarotenoid canthaxanthin in Haematococcus pluvialis. FEBS Lett 364:125-8 (1995) PMID:7750556
* Breitenbach J et al. Expression in Escherichia coli and properties of the carotene ketolase from Haematococcus pluvialis. FEMS Microbiol Lett 140:241-6 (1996) PMID:8764486
* Steiger S and Sandmann G. Cloning of two carotenoid ketolase genes from Nostoc punctiforme for the heterologous production of canthaxanthin and astaxanthin. Biotechnol Lett 26:813-7 (2004) PMID:15269553
* Ojima K et al. Cloning of the astaxanthin synthase gene from Xanthophyllomyces dendrorhous (Phaffia rhodozyma) and its assignment as a beta-carotene 3-hydroxylase/4-ketolase. Mol Genet Genomics 275:148-58 (2006) PMID:16416328
* Tao L et al. A carotenoid synthesis gene cluster from Algoriphagus sp. KK10202C with a novel fusion-type lycopene beta-cyclase gene. Mol Genet Genomics 276:79-86 (2006) PMID:16625353
* Kathiresan S et al. Regulation of astaxanthin and its intermediates through cloning and genetic transformation of beta-carotene ketolase in Haematococcus pluvialis. J Biotechnol 196-197:33-41 (2015) PMID:25612872
